Complex: NRG1-IKZF4 complex
Species: Homo sapiens
Database: CORUM
Description: The Nrg-ICD-Eos complex induces endogenous PSD-95 expression in vivo through a signaling pathway that is mostly independent of gamma-secretase regulation. This upregulation of PSD-95 expression by the Nrg-ICD-Eos complex provides a molecular basis for activity-dependent synaptic plasticity.
Functions: regulation of DNA-templated transcription; regulation of RNA biosynthetic process
Purification: coimmunoprecipitation
Reference: PMID 15494726

Subunits (2):
- IKZF4 (IKAROS family zinc finger 4): Zinc finger protein Eos
- NRG1 (neuregulin 1): Pro-neuregulin-1, membrane-bound isoform
